Biological functions regulated by miR-378 and miR-378*
Proteome Modulation in H9c2 Cardiac Cells by microRNAs miR-378 and miR-378. Youssef Mallat, et al. Mol Cell Proteomics. 2014 Jan;13(1):18-29. PMC3879613, F7

Biological functions regulated by miR-378 and miR-378*. A, MiR-378* and miR-378 are produced from a mirtron located in the first intron of the PGC-1β gene. B, MiR-378* targets are shown in blue and miR-378 targets in red. Targets of both miRs are shown in a shade of blue and red. Mir-378* represses cytoskeleton proteins that are involved in a cross-talk with OXPHOS energetic pathway. MiR-378 represses LDHA. This enzyme, involved in the last step of glycolysis, is required for cell proliferation. Both miRs repress ER proteins involved in glycosylation, Ca2+ buffering and chaperone activity. These pathways play a major role in the unfolded protein response (UPR). GRP78 is more repressed by miR-378 than by miR-378* and vice versa for PPIA. Glucose deprivation is known to induce GRP78 and alter glycosylation.

Candidate Homo sapiens genes, from OCR of the figure and alias matching: GMPPA, LDHA, PPIA
